# diethanolamine ethanolamine-lyase (acetaldehyde-forming)
KEGG reaction R05381

## Equation
Ethanolamine + Acetaldehyde <=> Diethanolamine

## Compounds
* Acetaldehyde (C00084, C2H4O)
* Ethanolamine (C00189, C2H7NO)
* Diethanolamine (C06772, C4H11NO2)

## Substrate-product pairs
* Ethanolamine / Diethanolamine (RC00053)
* Acetaldehyde / Diethanolamine (RC01347)

## Pathways
* Glycerophospholipid metabolism (map00564)

## Enzymes
* (EC 4.3.3.-)
